Pathway: DNA modification
Organism: Enterobacteria phage T4 (Bacteriophage T4)

Class: Genetic information processing

Member: DNA alpha-glucosyltransferase, gene agt, UniProt P04519, EC 2.4.1.26
  Transfers an alpha-D-glucosyl residue from UDP-glucose to a hydroxymethylcytosine residue in DNA. PMID:6078540
  Function: Catalyzes the transfer of glucose from uridine diphosphoglucose to 5-hydroxymethyl cytosine of T4 DNA to yield glucosyl 5-hydroxymethyl cytosine (glc-HMC) (PubMed:15381072). This DNA process seems to occur immediately after DNA synthesis since the DNA alpha-glucosyltransferase interacts with the clamp protein gp45 (PubMed:15381072). The glc-HMC modification protects the phage genome against its own nucleases and the host restriction endonuclease system (PubMed:15381072). The glc-HMC modification also protects against the host CRISPR-Cas9 defense system (PubMed:26081634).
Member: DNA beta-glucosyltransferase, gene bgt, UniProt P04547, EC 2.4.1.27
  Transfers a beta-D-glucosyl residue from UDP-alpha-D-glucose to a hydroxymethylcytosine residue in DNA. PMID:6078540
  Function: Catalyzes the transfer of glucose from uridine diphosphoglucose to 5-hydroxymethyl cytosine of T4 DNA to yield glucosyl 5-hydroxymethyl cytosine (glc-HMC) (PubMed:22229759). This DNA process seems to occur immediately after DNA synthesis since the DNA alpha-glucosyltransferase interacts with the clamp protein gp45 (PubMed:22229759). The glc-HMC modification protects the phage genome against its own nucleases and the host restriction endonuclease system (PubMed:22229759). The glc-HMC modification also protects against the host CRISPR-Cas9 defense system (PubMed:26081634).
